Pathway figure: Vitamin D: mechanisms of actions and downstream effects
Paper: The Potential of Vitamin D and Epigallocatechin Gallate (EGCG) for the Treatment of Uterine Fibroids: Evidence From In Vitro to Clinical Studies. Ioanna Ploumaki, et al. Mol Nutr Food Res. 2025 Nov;69(22). PMC12590584, F2
Text mining of the figure suggests these Homo sapiens genes: VDR, MAPK1, MAPK3, MAPK11, MAPK12, MAPK13, MAPK14, MAPK8, MAPK9, MAPK10, AKT1, AKT2, AKT3, PIK3CA, PIK3CB, PIK3CD, PIK3CG, PIK3R3, PIK3R4, PIK3R5, PIK3R6, PIK3R1, PIK3R2, PRRT2, PRKCA, PRKCB, PRKCD, PRKCE, PRKCG, PRKCH, PRKCI, PRKCQ, PRKCZ, PRKD3, WNT1, WNT2, WNT2B, WNT3, WNT3A, WNT4, WNT6, WNT7A, WNT7B, WNT8A, WNT8B, WNT9A, WNT9B, WNT10A, WNT10B, WNT11, WNT16, WNT5A, WNT5B, RXRA, RXRB, RXRG, MED1

Caption: Vitamin D: mechanisms of actions and downstream effects. (a) Genomic pathway. As a fat-soluble molecule, 1,25-dihydroxyvitamin D, freely enters the cell and binds to the vitamin D receptor (VDR) in the cytoplasm. The 1,25(OH)2D-VDR complex then moves to the nucleus, where it forms a heterodimer with the retinoid X receptor (RXR). This VDR-RXR complex binds to vitamin D response elements (VDREs) within the promoter regions of target genes, recruiting coactivators like SARC1, SARC2, SARC3, and DRIP205. Depending on the target gene, the binding of the complex leads to either activation or repression of transcription. (b) Non-genomic pathway. Vitamin D also triggers rapid, non-genomic effects through membrane-bound VDR (mVDR). This interaction can activate various signaling pathways, such as the phosphoinositide 3-kinase (PI3K)/Akt, the mitogen-activated protein kinase (MAPK), the protein kinase C (PKC) and the Wnt/β-catenin downstream pathways, leading to transcriptional induction of VDRE-independent target genes. Created with BioRender.com
